DSE1 (SGD:S000000926)
GO-CAM causal activity model. Organism: Saccharomyces cerevisiae S288C.

Annotated activities:
- DSE1 has G-protein beta/gamma-subunit complex binding [direct assay: PMID 19820940]
- DSE1 acts in septum digestion after cytokinesis [mutant phenotype: PMID 11309124]
- DSE1 acts in regulation of pheromone response MAPK cascade [mutant phenotype: PMID 19820940]
- DSE1 acts in invasive growth in response to glucose limitation [mutant phenotype: PMID 19820940]
Other statements:
- DSE1 (located in cellular bud neck) [high throughput direct assay: PMID 14562095]